Organism: Homo sapiens
Source: GPCRdb, functional category of intercellular communication
Parent category: receptor

Members (2):
NMUR1, NMUR2

Category: class a rhodopsin peptide neuromedin u